Tricarboxylates are transported into Salmonella typhimurium by a binding protein-dependent transport system known as TctI. Genetically, it comprises three structural genes, tctCBA (where TctC is a periplasmic tricarboxylate-binding protein, TctA and TctB are inner membrane protein components), as well as a transcriptional regulator TctD and a sensor protein TctE. The transport system tctCBA is present in many other organisms. In some of them additional genes (i.g. in Pseudomonads coding for porins) have become parts of the operon and suggest a specialization for some particular substartes that have yet to be determined.

This SS is derived from CBSS-49338.1.peg.459 (by OlgaV) and will probably replace it.

Fractionation studies have demonstrated that the TctC periplasmic binding protein of Salmonella serovar Typhimurium interacts with both the outer and inner membranes and may funnel substrates from one membrane to the other. In Pseudomonas aerogenosa it was shown that the porin OpdH is tricarboxylate specific (cis-aconitate, isocitrate, citrate), even though no specific binding site were found within the channel.

Literature:
Genetic regulation of the tricarboxylate transport operon (tctI) of Salmonella typhimurium. Widenhorn KA Journal of bacteriology 1989 Aug, PMID 2666399

These are the curators' notes on the SEED subsystem Tricarboxylate transport system.